Organism: Leuconostoc citreum (strain KM20)

Sub-pathway: CoA from (R)-pantothenate
Step 4 of 5: Phosphopantetheine adenylyltransferase, gene coaD (LCK_00491), UniProt B1MXS2, EC 2.7.7.3
  (R)-4'-phosphopantetheine + ATP + H(+) = 3'-dephospho-CoA + diphosphate [RHEA:19801]
  Cofactors: Mg(2+)
  Location: Cytoplasm
  Function: Reversibly transfers an adenylyl group from ATP to 4'-phosphopantetheine, yielding dephospho-CoA (dPCoA) and pyrophosphate.
  Evidence for the pathway: by sequence model

Pathway: coenzyme A biosynthesis (cofactor biosynthesis) in Leuconostoc citreum (strain KM20).
